Signaling by ERBB2 KD Mutants (part 2 of 2)

Organism: Homo sapiens
Source: Reactome R-HSA-9664565

Part of: Signaling by ERBB2 in Cancer

Steps, following the curated links (steps without a link are placed after those that make their inputs), 17 in all:

13. RAS activation by SOS1 bound to phosphorylated heterodimers of ERBB2 KD mutants and EGFR
The following EGFR-binding ERBB2 KD mutants that were shown to activate RAS/RAF/MAPK signaling, evidenced by activating phosphorylation of ERKs (MAPK1 and MAPK3), are assumed to, like the wild type ERBB2:EGFR heterodimer, directly bind to the GRB2:SOS1 complex, leading to activating guanyl nucleotide exchange on RAS:
ERBB2 L755S (Trowe et al. 2008, Kancha et al. 2011, Bose et al. 2013, Cocco et al. 2018);
ERBB2 L755P (Kancha et al. 2011);
ERBB2 I767M (Ng et al. 2015; binding to EGFR indirectly demonstrated by Bose et al. 2013);
ERBB2 D769H (Bose et al. 2013);
ERBB2 V777L (Kancha et al. 2011, Bose et al. 2013);
ERBB2 G778_P780dup (Suzawa et al. 2016);
ERBB2 T798M (Kancha et al. 2011, Rexer et al. 2013);
ERBB2 T798I (Hanker et al. 2017);
ERBB2 V842I (Bose et al. 2013);
ERBB2 T862A (Kancha et al. 2011);
ERBB2 H878Y (Kancha et al. 2011, Hu, Hu et al. 2015, Hu, Wan et al. 2015);
ERBB2 R896C (Bose et al. 2013);
ERBB2 L755_T759del (Bose et al. 2013);
ERBB2 Y772_A775dup (Wang et al. 2006);
Activation of RAS/RAF/MAPK signaling downstream of the following ERBB2 KD cancer mutants has not been studied and they are annotated as candidates:
ERBB2 L755M
ERBB2 L755W
ERBB2 D769Y
ERBB2 D769N
ERBB2 V777M
ERBB2 V777E
ERBB2 T733I
ERBB2 V842E
ERBB2 H878R
ERBB2 R896H
Equation: p21 RAS:GDP [plasma membrane] + GTP [cytosol] => GDP [cytosol] + p21 RAS:GTP [plasma membrane]
Catalysed by: p-6Y-ERBB2 KD mutants:EGF:p-6Y-EGFR:GRB2:SOS1 [plasma membrane], guanyl-nucleotide exchange factor activity
Where:
  p21 RAS:GDP = complex of GDP, mature p21 RAS
  mature p21 RAS = any of S-Farn-Me-PalmS KRAS4A, S-Farn-Me PalmS NRAS, S-Farn-Me-2xPalmS HRAS, S-Farn-Me KRAS4B
  S-Farn-Me-PalmS KRAS4A: with S-farnesyl-L-cysteine methyl ester at 186, S-palmitoyl-L-cysteine at 180
  S-Farn-Me PalmS NRAS: with S-farnesyl-L-cysteine methyl ester at 186, S-palmitoyl-L-cysteine at 181
  S-Farn-Me-2xPalmS HRAS: with S-farnesyl-L-cysteine methyl ester at 186, S-palmitoyl-L-cysteine at 181, S-palmitoyl-L-cysteine at 184
  S-Farn-Me KRAS4B: with S-farnesyl-L-cysteine methyl ester at 185
  p21 RAS:GTP = complex of GTP, mature p21 RAS
  p-6Y-ERBB2 KD mutants:EGF:p-6Y-EGFR:GRB2:SOS1 = complex of GRB2-1:SOS1, p-6Y-ERBB2 KD mutants:EGF:p-6Y-EGFR
  GRB2-1:SOS1 = complex of GRB2-1, SOS1
  p-6Y-ERBB2 KD mutants:EGF:p-6Y-EGFR = complex of EGF:p-6Y-EGFR, p-6Y-ERBB2 KD mutants (EGFR,RAS)
  EGF:p-6Y-EGFR = complex of p-6Y-EGFR, EGF
  p-6Y-EGFR: with O4'-phospho-L-tyrosine at 1016, O4'-phospho-L-tyrosine at 1069, O4'-phospho-L-tyrosine at 1092, O4'-phospho-L-tyrosine at 1110, O4'-phospho-L-tyrosine at 1172, O4'-phospho-L-tyrosine at 1197
  p-6Y-ERBB2 KD mutants (EGFR,RAS) = any of p-6Y-ERBB2 L755P, p-6Y-ERBB2 L755S, p-6Y-ERBB2 I767M, ERBB2 L755_T759del, p-6Y-ERBB2 D769H, p-6Y-ERBB2 V777L, p-6Y-ERBB2 T798M, p-6Y-ERBB2 T798I, p-6Y-ERBB2 V842I, p-6Y-ERBB2 T862A, p-6Y-ERBB2 H878Y, p-6Y-ERBB2 G778_P780dup, p-6Y-ERBB2 R896C, p-6Y-ERBB2 Y772_A775dup, p-6Y-ERBB2 L755M, p-6Y-ERBB2 L755W, p-6Y-ERBB2 D769N, p-6Y-ERBB2 D769Y, p-6Y-ERBB2 V777E, p-6Y-ERBB2 V777M, p-6Y-ERBB2 T733I, p-6Y-ERBB2 V842E, p-6Y-ERBB2 H878R, p-6Y-ERBB2 R896H
  p-6Y-ERBB2 L755P: with O4'-phospho-L-tyrosine at 1023, O4'-phospho-L-tyrosine at 1139, O4'-phospho-L-tyrosine at 1196, O4'-phospho-L-tyrosine at 1221, O4'-phospho-L-tyrosine at 1222, O4'-phospho-L-tyrosine at 1248
  p-6Y-ERBB2 L755S: with O4'-phospho-L-tyrosine at 1023, O4'-phospho-L-tyrosine at 1139, O4'-phospho-L-tyrosine at 1196, O4'-phospho-L-tyrosine at 1221, O4'-phospho-L-tyrosine at 1222, O4'-phospho-L-tyrosine at 1248
  p-6Y-ERBB2 I767M: with O4'-phospho-L-tyrosine at 1023, O4'-phospho-L-tyrosine at 1139, O4'-phospho-L-tyrosine at 1196, O4'-phospho-L-tyrosine at 1221, O4'-phospho-L-tyrosine at 1222, O4'-phospho-L-tyrosine at 1248
  ERBB2 L755_T759del: with Deletion of residues 755 to 759
  p-6Y-ERBB2 D769H: with O4'-phospho-L-tyrosine at 1023, O4'-phospho-L-tyrosine at 1139, O4'-phospho-L-tyrosine at 1196, O4'-phospho-L-tyrosine at 1221, O4'-phospho-L-tyrosine at 1222, O4'-phospho-L-tyrosine at 1248
  p-6Y-ERBB2 V777L: with O4'-phospho-L-tyrosine at 1023, O4'-phospho-L-tyrosine at 1139, O4'-phospho-L-tyrosine at 1196, O4'-phospho-L-tyrosine at 1221, O4'-phospho-L-tyrosine at 1222, O4'-phospho-L-tyrosine at 1248
  p-6Y-ERBB2 T798M: with O4'-phospho-L-tyrosine at 1023, O4'-phospho-L-tyrosine at 1139, O4'-phospho-L-tyrosine at 1196, O4'-phospho-L-tyrosine at 1221, O4'-phospho-L-tyrosine at 1222, O4'-phospho-L-tyrosine at 1248
  p-6Y-ERBB2 T798I: with O4'-phospho-L-tyrosine at 1023, O4'-phospho-L-tyrosine at 1139, O4'-phospho-L-tyrosine at 1196, O4'-phospho-L-tyrosine at 1221, O4'-phospho-L-tyrosine at 1222, O4'-phospho-L-tyrosine at 1248
  p-6Y-ERBB2 V842I: with O4'-phospho-L-tyrosine at 1023, O4'-phospho-L-tyrosine at 1139, O4'-phospho-L-tyrosine at 1196, O4'-phospho-L-tyrosine at 1221, O4'-phospho-L-tyrosine at 1222, O4'-phospho-L-tyrosine at 1248
  p-6Y-ERBB2 T862A: with O4'-phospho-L-tyrosine at 1023, O4'-phospho-L-tyrosine at 1139, O4'-phospho-L-tyrosine at 1196, O4'-phospho-L-tyrosine at 1221, O4'-phospho-L-tyrosine at 1222, O4'-phospho-L-tyrosine at 1248
  p-6Y-ERBB2 H878Y: with O4'-phospho-L-tyrosine at 1023, O4'-phospho-L-tyrosine at 1139, O4'-phospho-L-tyrosine at 1196, O4'-phospho-L-tyrosine at 1221, O4'-phospho-L-tyrosine at 1222, O4'-phospho-L-tyrosine at 1248, O4'-phospho-L-tyrosine at 878
  p-6Y-ERBB2 G778_P780dup: with Insertion of residues 778 to 780 at 781 from UniProt:P04626 ERBB2, O4'-phospho-L-tyrosine at 1023, O4'-phospho-L-tyrosine at 1139, O4'-phospho-L-tyrosine at 1196, O4'-phospho-L-tyrosine at 1221, O4'-phospho-L-tyrosine at 1222, O4'-phospho-L-tyrosine at 1248
  p-6Y-ERBB2 R896C: with O4'-phospho-L-tyrosine at 1023, O4'-phospho-L-tyrosine at 1139, O4'-phospho-L-tyrosine at 1196, O4'-phospho-L-tyrosine at 1221, O4'-phospho-L-tyrosine at 1222, O4'-phospho-L-tyrosine at 1248
  p-6Y-ERBB2 Y772_A775dup: with Insertion of residues 772 to 775 at 776 from UniProt:P04626 ERBB2, O4'-phospho-L-tyrosine at 1023, O4'-phospho-L-tyrosine at 1139, O4'-phospho-L-tyrosine at 1196, O4'-phospho-L-tyrosine at 1221, O4'-phospho-L-tyrosine at 1222, O4'-phospho-L-tyrosine at 1248
  p-6Y-ERBB2 L755M: with O4'-phospho-L-tyrosine at 1023, O4'-phospho-L-tyrosine at 1139, O4'-phospho-L-tyrosine at 1196, O4'-phospho-L-tyrosine at 1221, O4'-phospho-L-tyrosine at 1222, O4'-phospho-L-tyrosine at 1248
  p-6Y-ERBB2 L755W: with O4'-phospho-L-tyrosine at 1023, O4'-phospho-L-tyrosine at 1139, O4'-phospho-L-tyrosine at 1196, O4'-phospho-L-tyrosine at 1221, O4'-phospho-L-tyrosine at 1222, O4'-phospho-L-tyrosine at 1248
  p-6Y-ERBB2 D769N: with O4'-phospho-L-tyrosine at 1023, O4'-phospho-L-tyrosine at 1139, O4'-phospho-L-tyrosine at 1196, O4'-phospho-L-tyrosine at 1221, O4'-phospho-L-tyrosine at 1222, O4'-phospho-L-tyrosine at 1248
  p-6Y-ERBB2 D769Y: with O4'-phospho-L-tyrosine at 1023, O4'-phospho-L-tyrosine at 1139, O4'-phospho-L-tyrosine at 1196, O4'-phospho-L-tyrosine at 1221, O4'-phospho-L-tyrosine at 1222, O4'-phospho-L-tyrosine at 1248
  p-6Y-ERBB2 V777E: with O4'-phospho-L-tyrosine at 1023, O4'-phospho-L-tyrosine at 1139, O4'-phospho-L-tyrosine at 1196, O4'-phospho-L-tyrosine at 1221, O4'-phospho-L-tyrosine at 1222, O4'-phospho-L-tyrosine at 1248
  p-6Y-ERBB2 V777M: with O4'-phospho-L-tyrosine at 1023, O4'-phospho-L-tyrosine at 1139, O4'-phospho-L-tyrosine at 1196, O4'-phospho-L-tyrosine at 1221, O4'-phospho-L-tyrosine at 1222, O4'-phospho-L-tyrosine at 1248
  p-6Y-ERBB2 T733I: with O4'-phospho-L-tyrosine at 1023, O4'-phospho-L-tyrosine at 1139, O4'-phospho-L-tyrosine at 1196, O4'-phospho-L-tyrosine at 1221, O4'-phospho-L-tyrosine at 1222, O4'-phospho-L-tyrosine at 1248
  p-6Y-ERBB2 V842E: with O4'-phospho-L-tyrosine at 1023, O4'-phospho-L-tyrosine at 1139, O4'-phospho-L-tyrosine at 1196, O4'-phospho-L-tyrosine at 1221, O4'-phospho-L-tyrosine at 1222, O4'-phospho-L-tyrosine at 1248
  p-6Y-ERBB2 H878R: with O4'-phospho-L-tyrosine at 1023, O4'-phospho-L-tyrosine at 1139, O4'-phospho-L-tyrosine at 1196, O4'-phospho-L-tyrosine at 1221, O4'-phospho-L-tyrosine at 1222, O4'-phospho-L-tyrosine at 1248
  p-6Y-ERBB2 R896H: with O4'-phospho-L-tyrosine at 1023, O4'-phospho-L-tyrosine at 1139, O4'-phospho-L-tyrosine at 1196, O4'-phospho-L-tyrosine at 1221, O4'-phospho-L-tyrosine at 1222, O4'-phospho-L-tyrosine at 1248
References, PMID: 23220880, 16843263, 30301790, 26545934, 28274957, 25994018, 18413839, 23948973, 25853726, 26375550, 22046346

14. Phosphorylated heterodimers of ERBB2 KD mutants and EGFR bind PLCG1
Activating phosphorylation of PLCG1 (PLCgamma-1) is increased in the presence of the following EGFR-binding ERBB2 KD mutants:
ERBB2 L755S (Bose et al. 2013);
ERBB2 I767M (Bose et al. 2013);
ERBB2 D769H (Bose et al. 2013);
ERBB2 D769Y (Bose et al. 2013);
ERBB2 V777L (Bose et al. 2013);
ERBB2 G778_P780dup (Bose et al. 2013);
ERBB2 V842I (Bose et al. 2013);
ERBB2 H878Y (Hu, Hu et al. 2015, Hu, Wan et al. 2015);
ERBB2 R896C (Bose et al. 2013);
It is assumed that, like the wild type ERBB2:EGFR heterodimer, phosphorylated heterodimers of these ERBB2 KD mutants and EGFR recruit PLCG1.
ERBB2 L755_T759del does not activate PLCG1 signaling (Bose et al. 2013).
Activation of PLCG1 downstream of the following PLCG1 mutants has not been studied and they are annotated as candidates:
ERBB2 L755M
ERBB2 L755W
ERBB2 D769N
ERBB2 V777M
ERBB2 V777E
ERBB2 V842E
ERBB2 H878R
ERBB2 R896H
Equation: PLCG1 [cytosol] + p-6Y-ERBB2 KD mutants (PLCG1):EGF:p-6Y-EGFR [plasma membrane] => p-6Y-ERBB2 KD mutants:EGF:p-6Y-EGFR:PLCG1 [plasma membrane]
Where:
  p-6Y-ERBB2 KD mutants (PLCG1):EGF:p-6Y-EGFR = complex of p-6Y-ERBB2 KD mutants (EGFR,PLCG1), EGF:p-6Y-EGFR
  p-6Y-ERBB2 KD mutants (EGFR,PLCG1) = any of p-6Y-ERBB2 L755S, p-6Y-ERBB2 I767M, p-6Y-ERBB2 D769H, p-6Y-ERBB2 D769Y, p-6Y-ERBB2 V777L, p-6Y-ERBB2 G778_P780dup, p-6Y-ERBB2 V842I, p-6Y-ERBB2 H878Y, p-6Y-ERBB2 R896C, p-6Y-ERBB2 L755M, p-6Y-ERBB2 L755W, p-6Y-ERBB2 D769N, p-6Y-ERBB2 V777E, p-6Y-ERBB2 V777M, p-6Y-ERBB2 V842E, p-6Y-ERBB2 H878R, p-6Y-ERBB2 R896H
  p-6Y-ERBB2 KD mutants:EGF:p-6Y-EGFR:PLCG1 = complex of PLCG1, p-6Y-ERBB2 KD mutants (PLCG1):EGF:p-6Y-EGFR
References, PMID: 23220880, 25853726, 26375550
Followed by: step 15

15. Phosphorylated heterodimers of ERBB2 KD mutants and EGFR phosphorylate PLCG1
It is assumed that the following EGFR-binding ERBB2 mutants that were shown to activate PLCG1 (PLCgamma-1) signaling, evidenced by activating phosphorylation of PLCG1, recruit and phosphorylate PLCG1:
ERBB2 L755S (Bose et al. 2013);
ERBB2 I767M (Bose et al. 2013);
ERBB2 D769H (Bose et al. 2013);
ERBB2 D769Y (Bose et al. 2013);
ERBB2 V777L (Bose et al. 2013);
ERBB2 G778_P780dup (Bose et al. 2013);
ERBB2 V842I (Bose et al. 2013);
ERBB2 H878Y (Hu, Hu et al. 2015, Hu, Wan et al. 2015);
ERBB2 R896C (Bose et al. 2013);
It is assumed that, like the wild type ERBB2:EGFR heterodimer, phosphorylated heterodimers of these ERBB2 KD mutants and EGFR recruit PLCG1.
ERBB2 L755_T759del does not activate PLCG1 signaling (Bose et al. 2013).
Activation of PLCG1 downstream of the following PLCG1 mutants has not been studied and they are annotated as candidates:
ERBB2 L755M
ERBB2 L755W
ERBB2 D769N
ERBB2 V777M
ERBB2 V777E
ERBB2 V842E
ERBB2 H878R
ERBB2 R896H
Equation: p-6Y-ERBB2 KD mutants:EGF:p-6Y-EGFR:PLCG1 [plasma membrane] + 4 ATP [cytosol] => 4 ADP [cytosol] + p-6Y-ERBB2 KD mutants (PLCG1):EGF:p-6Y-EGFR [plasma membrane] + p-PLCG1 [plasma membrane]
Catalysed by: p-6Y-ERBB2 KD mutants:EGF:p-6Y-EGFR:PLCG1 [plasma membrane], protein tyrosine kinase activity (EC 2.7.10.2)
Where:
  p-PLCG1: with O4'-phospho-L-tyrosine at 472, O4'-phospho-L-tyrosine at 771, O4'-phospho-L-tyrosine at 783, O4'-phospho-L-tyrosine at 1253
References, PMID: 23220880, 25853726, 26375550

16. ERBB2 KD mutants bind TKIs
Sensitivity to different tyrosine kinase inhibitors varies among ERBB2 mutants.
The following ERBB2 KD mutants are at least partially sensitive to lapatinib:
ERBB2 L755M (Nagano et al. 2018 - partial sensitivity);
ERBB2 D769H (Bose et al. 2013, Nagano et al. 2018);
ERBB2 V777L (Kancha et al. 2011, Bose et al. 2013, Nagano et al. 2018);
ERBB2 V777M (Nagano et al. 2018);
ERBB2 T862A (Kancha et al. 2011 - partial sensitivity, Nagano et al. 2018 - partial sensitivity);
ERBB2 H878Y (Kancha et al. 2011, Nagano et al. 2018);
The following ERBB2 KD mutants are at least partially sensitive to neratinib (HKI-272):
ERBB2 L755M (Nagano et al. 2018);
ERBB2 L755P (Nagano et al. 2018 - partial sensitivity);
ERBB2 L755S (Cocco et al. 2018; Nagano et al. 2018 - partial sensitivity);
ERBB2 I767M (Bose et al. 2013, Nagano et al. 2018);
ERBB2 D769H (Bose et al. 2013, Nagano et al. 2018);
ERBB2 D769Y (Bose et al. 2013, Nagano et al. 2018);
ERBB2 V777L (Bose et al. 2013, Nagano et al. 2018);
ERBB2 V777M (Nagano et al. 2018);
ERBB2 G778_P780dup (Bose et al. 2013, Nagano et al. 2018, Ogoshi et al. 2018);
ERBB2 V842I (Bose et al. 2013, Nagano et al. 2018);
ERBB2 T862A (Nagano et al. 2018);
ERBB2 L869R (Hanker et al. 2017);
ERBB2 H878Y (Hu, Hu et al. 2015, Hu, Wan et al. 2015, Nagano et al. 2018);
ERBB2 R896C (Bose et al. 2013, Nagano et al. 2018);
ERBB2 L755_T759del (Bose et al. 2013);
ERBB2 Y772_A775dup (Minami et al. 2007)
The following ERBB2 KD mutants are at least partially sensitive to osimertinib:
ERBB2 L755M (Nagano et al. 2018);
ERBB2 L755P (Nagano et al. 2018);
ERBB2 L755S (Nagano et al. 2018);
ERBB2 I767M (Nagano et al. 2018);
ERBB2 D769H (Nagano et al. 2018);
ERBB2 D769Y (Nagano et al. 2018);
ERBB2 V777L (Nagano et al. 2018);
ERBB2 V777M (Nagano et al. 2018);
ERBB2 G778_P780dup (Nagano et al. 2018 - partial response);
ERBB2 V842I (Nagano et al. 2018);
ERBB2 T862A (Nagano et al. 2018);
ERBB2 H878Y (Nagano et al. 2018);
ERBB2 R896C (Nagano et al. 2018);
The following ERBB2 KD mutants are at least partially sensitive to afatinib (BIBW2992):
ERBB2 L755M (Nagano et al. 2018);
ERBB2 L755P (Nagano et al. 2018 - partial sensitivity);
ERBB2 L755S (Nagano et al. 2018 - partial sensitivity);
ERBB2 D769H (Nagano et al. 2018);
ERBB2 D769Y (Nagano et al. 2018);
ERBB2 V777L (Nagano et al. 2018);
ERBB2 V777M (Nagano et al. 2018);
ERBB2 G778_P780dup (Suzawa et al. 2016, Nagano et al. 2018)
ERBB2 T798I (Hanker et al. 2017);
ERBB2 V842I (Nagano et al. 2018);
ERBB2 T862A (Nagano et al. 2018);
ERBB2 L869R (Hanker et al. 2017);
ERBB2 H878Y (Hu, Wan et al. 2015, Nagano et al. 2018);
ERBB2 R896C (Nagano et al. 2018);
The following ERBB2 KD mutants are at least partially sensitive to AZ5104:
ERBB2 T798I (Hanker et al. 2017);
ERBB2 T798M (Hanker et al. 2017 – partial sensitivity);
ERBB2 L869R (Hanker et al. 2017);
The following ERBB2 KD mutants are at least partially sensitive to tesevatinib (EXEL-7647):
ERBB2 L755S (Trowe et al. 2008);
ERBB2 T798I (Trowe et al. 2008);
The following ERBB2 KD mutants are at least partially sensitive to canertinib (CI-1033):
ERBB2 H878Y (Hu, Wan et al. 2015);
The following ERBB2 KD mutants are at least partially sensitive to sapitinib:
ERBB2 L755M (Nagano et al. 2018 - partial sensitivity);
ERBB2 L755P (Nagano et al. 2018 - partial sensitivity);
ERBB2 L755S (Nagano et al. 2018 - partial sensitivity);
ERBB2 I767M (Nagano et al. 2018 - partial response);
ERBB2 D769H (Nagano et al. 2018);
ERBB2 D769Y (Nagano et al. 2018);
ERBB2 V777L (Nagano et al. 2018);
ERBB2 V777M (Nagano et al. 2018 - partial response);
ERBB2 G778_P780dup (Nagano et al. 2018);
ERBB2 V842I (Nagano et al. 2018 - partial response);
ERBB2 H878Y (Nagano et al. 2018 - partial sensitivity)
ERBB2 R896C (Nagano et al. 2018 partial sensitivity);
The following ERBB2 KD mutants are at least partially sensitive to CP-724714:
ERBB2 H878Y (Hu, Wan et al. 2015);
The following ERBB2 KD mutants are at least partially sensitive to AEE788:
ERBB2 H878Y (Kancha et al. 2011; Hu, Wan et al. 2015);
The following ERBB2 KD mutants are at least partially sensitive to gefitinib
ERBB2 L755_T759del (Bose et al. 2013);
Equation: TKIs (ERBB2) [cytosol] + ERBB2 KD mutants (TKI sensitive):ERBIN:HSP90:CDC37 [plasma membrane] => ERBB2 KD mutants:TKIs:ERBIN:HSP90:CDC37 [plasma membrane]
Where:
  TKIs (ERBB2) = any of Tykerb, HKI-272, Osimertinib, Afatinib, AZ5104, XL647, AEE788,CP-724714,Canertinib, Sapitinib, Iressa
  Tykerb = lapatinib [Guide to Pharmacology:5692]
  HKI-272 = neratinib [Guide to Pharmacology:5686]
  Osimertinib = osimertinib [Guide to Pharmacology:7719]
  Afatinib = afatinib [Guide to Pharmacology:5667]
  AZ5104 = AZ5104 [Guide to Pharmacology:11580]
  XL647 = tesevatinib [Guide to Pharmacology:7944]
  AEE788,CP-724714,Canertinib = any of AEE788, CP-724714, CI-1033
  AEE788 = AEE788 [Guide to Pharmacology:7643]
  CP-724714 = CP-724714 [Guide to Pharmacology:7883]
  CI-1033 = canertinib [Guide to Pharmacology:5675]
  Sapitinib = sapitinib [Guide to Pharmacology:7717]
  Iressa = gefitinib [Guide to Pharmacology:4941]
  ERBB2 KD mutants (TKI sensitive):ERBIN:HSP90:CDC37 = complex of HSP90, CDC37 homodimer, ERBB2 KD mutants (TKI sensitive), ERBIN
  HSP90 = complex of 2 HSP90AA1(2-732)
  CDC37 homodimer = complex of 2 CDC37
  ERBB2 KD mutants (TKI sensitive) = any of ERBB2 KD mutants (lapatinib), ERBB2 KD mutants (neratinib), ERBB2 KD mutants (osimertinib), ERBB2 KD mutants (afatinib), ERBB2 KD mutants (AZ5104), ERBB2 KD mutants (tesevatinib), ERBB2 H878Y, ERBB2 KD mutants (sapitinib), ERBB2 L755_T759del
  ERBB2 KD mutants (lapatinib) = any of ERBB2 D769H, ERBB2 V777L, ERBB2 V777M, ERBB2 H878Y, ERBB2 L755M, ERBB2 T862A
  ERBB2 KD mutants (neratinib) = any of ERBB2 L755M, ERBB2 I767M, ERBB2 D769H, ERBB2 D769Y, ERBB2 V777L, ERBB2 V777M, ERBB2 G778_P780dup, ERBB2 V842I, ERBB2 T862A, ERBB2 L869R, ERBB2 H878Y, ERBB2 R896C, ERBB2 L755_T759del, ERBB2 L755P, ERBB2 L755S
  ERBB2 G778_P780dup: with Insertion of residues 778 to 780 at 781 from UniProt:P04626 ERBB2
  ERBB2 KD mutants (osimertinib) = any of ERBB2 L755M, ERBB2 L755P, ERBB2 L755S, ERBB2 I767M, ERBB2 D769H, ERBB2 D769Y, ERBB2 V777L, ERBB2 V777M, ERBB2 V842I, ERBB2 T862A, ERBB2 H878Y, ERBB2 R896C, ERBB2 G778_P780dup
  ERBB2 KD mutants (afatinib) = any of ERBB2 L755M, ERBB2 D769H, ERBB2 D769Y, ERBB2 V777L, ERBB2 V777M, ERBB2 G778_P780dup, ERBB2 T798I, ERBB2 V842I, ERBB2 T862A, ERBB2 L869R, ERBB2 H878Y, ERBB2 R896C, ERBB2 L755P, ERBB2 L755S
  ERBB2 KD mutants (AZ5104) = any of ERBB2 T798I, ERBB2 L869R, ERBB2 T798M
  ERBB2 KD mutants (tesevatinib) = any of ERBB2 L755S, ERBB2 T798I
  ERBB2 KD mutants (sapitinib) = any of ERBB2 D769H, ERBB2 D769Y, ERBB2 V777L, ERBB2 G778_P780dup, ERBB2 L755M, ERBB2 L755P, ERBB2 L755S, ERBB2 I767M, ERBB2 V777M, ERBB2 V842I, ERBB2 H878Y, ERBB2 R896C
  ERBB2 KD mutants:TKIs:ERBIN:HSP90:CDC37 = complex of HSP90, CDC37 homodimer, ERBB2 KD mutants:TKIs, ERBIN
  ERBB2 KD mutants:TKIs = any of ERBB2 KD mutants:lapatinib, ERBB2 KD mutants:neratinib, ERBB2 KD mutants:osimertinib, ERBB2 KD mutants:afatinib, ERBB2 KD mutants:AZ5104, ERBB2 KD mutants:tesevatinib, ERBB2 H878Y:AEE788,CP-724714,Canertinib, ERBB2 KD mutants:sapitinib, ERBB2 L755_T759del:gefitinib
  ERBB2 KD mutants:lapatinib = complex of Tykerb, ERBB2 KD mutants (lapatinib)
  ERBB2 KD mutants:neratinib = complex of HKI-272, ERBB2 KD mutants (neratinib)
  ERBB2 KD mutants:osimertinib = complex of ERBB2 KD mutants (osimertinib), Osimertinib
  ERBB2 KD mutants:afatinib = complex of ERBB2 KD mutants (afatinib), Afatinib
  ERBB2 KD mutants:AZ5104 = complex of ERBB2 KD mutants (AZ5104), AZ5104
  ERBB2 KD mutants:tesevatinib = complex of XL647, ERBB2 KD mutants (tesevatinib)
  ERBB2 H878Y:AEE788,CP-724714,Canertinib = complex of AEE788,CP-724714,Canertinib, ERBB2 H878Y
  ERBB2 KD mutants:sapitinib = complex of ERBB2 KD mutants (sapitinib), Sapitinib
  ERBB2 L755_T759del:gefitinib = complex of ERBB2 L755_T759del, Iressa
References, PMID: 23220880, 29967253, 17311002, 30854046, 28274957, 26545934, 18413839, 25853726, 26375550, 22046346

17. ERBB2 KD mutants bind trastuzumab
The following ERBB2 KD mutants are at least partially sensitive to the therapeutic antibody trastuzumab (herceptin):
ERBB2 L755M (Nagano et al. 2018);
ERBB2 D769H (Nagano et al. 2018);
ERBB2 V777M (Nagano et al. 2018);
ERBB2 H878Y (Nagano et al. 2018);
Equation: ERBB2 KD mutants (trastuzumab sensitive):ERBIN:HSP90:CDC37 [plasma membrane] + D5v8 (5082) [extracellular region] => ERBB2 KD mutants (trastuzumab sensitive):trastuzumab:ERBIN:HSP90:CDC37 [plasma membrane]
Where:
  ERBB2 KD mutants (trastuzumab sensitive):ERBIN:HSP90:CDC37 = complex of HSP90, CDC37 homodimer, ERBB2 KD mutants (trastuzumab), ERBIN
  ERBB2 KD mutants (trastuzumab) = any of ERBB2 L755M, ERBB2 D769H, ERBB2 V777M, ERBB2 H878Y
  ERBB2 KD mutants (trastuzumab sensitive):trastuzumab:ERBIN:HSP90:CDC37 = complex of HSP90, ERBB2 KD mutants (trastuzumab sensitive):trastuzumab, CDC37 homodimer, ERBIN
  ERBB2 KD mutants (trastuzumab sensitive):trastuzumab = complex of ERBB2 KD mutants (trastuzumab), D5v8 (5082)
References, PMID: 29967253

Members (26): 5082, BTC, CDC37, EGF, EGFR, ERBB2, ERBB3, ERBB4, ERBIN, EREG, GAB1, GRB2, HBEGF, HRAS, HSP90AA1, KRAS, NRAS, NRG1, NRG2, NRG3, NRG4, PIK3CA, PIK3R1, PLCG1, SHC1, SOS1